Compound: 4-Vinylguaiacol
KEGG compound C17883
Also called: 2-Methoxy-4-vinylphenol

## Properties
* Formula: C9H10O2
* Exact mass: 150.0681
* Mol weight: 150.17

## Reactions
* Ferulate <=> 4-Vinylguaiacol + CO2 (R11071, EC 4.1.1.102)
* 4-Vinylguaiacol + Oxygen <=> 4-Hydroxy-3-methoxy-benzaldehyde + Formaldehyde (R13379, EC 1.13.11.94)

## Cross-references
* CAS: 7786-61-0
* PubChem: 103061383
* ChEBI: 42438
* KNApSAcK: C00029546
* PDB-CCD: 4M4[PDBj]
